Pathway figure: Mechanisms underlying anorexia in the AgRP/POMC neurons during sepsis
Paper: Hypothalamic regulation of sepsis-associated anorexia: cytokine and hormonal signalling through AgRP/POMC circuits. Wanting Zhu, et al. EMBO Mol Med. 2026 May;18(5). PMC13179345, F7
Candidate Homo sapiens genes, from OCR of the figure and alias matching: MTOR, NPY, AGRP, STAT3, POMC, MC3R, MC4R

Caption: Anorexia is a hallmark of sepsis and is characterised by reduced activity of orexigenic AgRP neurons and increased activity of anorexigenic POMC neurons. During the acute phase, circulating levels of orexigenic and anorexigenic hormones, as well as cytokines, are elevated. Disruption of the BBB and the permissive nature of CVOs might allow the entrance of these factors into the brain, although their transport efficiency during sepsis remains unclear. Ghrelin, a key hunger hormone, shows a diminished ability to activate AgRP neurons during sepsis, potentially due to a reduced GHSR1a binding or impaired downstream mTOR/AMPK signalling. In contrast, satiety cytokines such as TNFα inhibit AMPK signalling or directly suppress AgRP neuronal activity, thereby promoting anorexia. Leptin activates POMC neurons via STAT3 signalling, inhibits AgRP neuronal activity, and enhances GLP-1-mediated satiety through PKA-dependent pathways. Although IL-1β can increase AgRP transcription, it simultaneously reduces AgRP peptide release and enhances POMC activity, thereby strengthening MC3/MC4 receptor signalling and reinforcing anorexia during sepsis. Overall, these mechanisms might drive sepsis-associated anorexia, highlighting the therapeutic potential of enhancing orexigenic pathways while suppressing anorexigenic signalling to restore feeding during sepsis. AgRP agouti-related peptide, POMC pro-opiomelanocortin, BBB blood–brain barrier, CVOs circumventricular organs, GHSR1a growth hormone secretagogue receptor, mTOR mechanistic target of rapamycin, AMPK AMP-activated protein kinase, TNFα tumour necrosis factor-alpha, STAT3 signal transducer and activator of transcription 3, GLP-1 glucagon-like peptide-1, PKA protein kinase A, IL-1β interleukin 1 beta, MC3R melanocortin 3 receptor, MC4R melanocortin 4 receptor. Created in BioRender. https://BioRender.com/c8fx9ux
